Pathway: adenosylcobalamin biosynthesis
Organism: Pseudomonas entomophila (strain DSM 28517 / CCUG 61470 / CECT 7985 / L48)

Class: Cofactor biosynthesis

Member: Cobyric acid synthase, gene cobQ (PSEEN1383), UniProt Q1IDJ9
  Function: Catalyzes amidations at positions B, D, E, and G on adenosylcobyrinic A,C-diamide. NH(2) groups are provided by glutamine, and one molecule of ATP is hydrogenolyzed for each amidation.
  Evidence for the pathway: by sequence model

Sub-pathway: precorrin-2 from uroporphyrinogen III
Step 1 of 1: Siroheme synthase, gene cysG (PSEEN2217), UniProt Q1IBC9, EC 2.1.1.107, 1.3.1.76, 4.99.1.4
  uroporphyrinogen III + 2 S-adenosyl-L-methionine = precorrin-2 + 2 S-adenosyl-L-homocysteine + H(+) [RHEA:32459]
  precorrin-2 + NAD(+) = sirohydrochlorin + NADH + 2 H(+) [RHEA:15613]
  siroheme + 2 H(+) = sirohydrochlorin + Fe(2+) [RHEA:24360]
  Evidence for the pathway: by sequence model

Sub-pathway: sirohydrochlorin from precorrin-2
Step 1 of 1: Siroheme synthase, gene cysG (PSEEN2217), UniProt Q1IBC9, EC 2.1.1.107, 1.3.1.76, 4.99.1.4
  uroporphyrinogen III + 2 S-adenosyl-L-methionine = precorrin-2 + 2 S-adenosyl-L-homocysteine + H(+) [RHEA:32459]
  precorrin-2 + NAD(+) = sirohydrochlorin + NADH + 2 H(+) [RHEA:15613]
  siroheme + 2 H(+) = sirohydrochlorin + Fe(2+) [RHEA:24360]
  Evidence for the pathway: by sequence model

Sub-pathway: cob(II)yrinate a,c-diamide from sirohydrochlorin (anaerobic route)
Step 6 of 10: Cobalt-precorrin-5B C(1)-methyltransferase, gene cbiD (PSEEN4873), UniProt Q1I4B1, EC 2.1.1.195
  Co-precorrin-5B + S-adenosyl-L-methionine = Co-precorrin-6A + S-adenosyl-L-homocysteine [RHEA:26285]
  Evidence for the pathway: by sequence model

Sub-pathway: adenosylcobalamin from cob(II)yrinate a,c-diamide
Step 7 of 7: Adenosylcobinamide-GDP ribazoletransferase, gene cobS (PSEEN1387), UniProt Q1IDJ5, EC 2.7.8.26
  alpha-ribazole + adenosylcob(III)inamide-GDP = adenosylcob(III)alamin + GMP + H(+) [RHEA:16049]
  alpha-ribazole 5'-phosphate + adenosylcob(III)inamide-GDP = adenosylcob(III)alamin 5'-phosphate + GMP + H(+) [RHEA:23560]
  Cofactors: Mg(2+)
  Location: Cell inner membrane; Multi-pass membrane protein
  Function: Joins adenosylcobinamide-GDP and alpha-ribazole to generate adenosylcobalamin (Ado-cobalamin). Also synthesizes adenosylcobalamin 5'-phosphate from adenosylcobinamide-GDP and alpha-ribazole 5'-phosphate.
  Evidence for the pathway: by sequence model
